Tetrahydrofolate interconversion in Oenococcus oeni (strain ATCC BAA-331 / PSU-1)

Class: One-carbon metabolism

Member: Formate--tetrahydrofolate ligase, gene fhs (OEOE_0769), UniProt Q04FS6, EC 6.3.4.3
  (6S)-5,6,7,8-tetrahydrofolate + formate + ATP = (6R)-10-formyltetrahydrofolate + ADP + phosphate [RHEA:20221]
  Evidence for the pathway: by sequence model
Member: Bifunctional protein FolD, gene folD (OEOE_0943), UniProt Q04FB7, EC 1.5.1.5, 3.5.4.9
  (6R)-5,10-methylene-5,6,7,8-tetrahydrofolate + NADP(+) = (6R)-5,10-methenyltetrahydrofolate + NADPH [RHEA:22812]
  (6R)-5,10-methenyltetrahydrofolate + H2O = (6R)-10-formyltetrahydrofolate + H(+) [RHEA:23700]
  Function: Catalyzes the oxidation of 5,10-methylenetetrahydrofolate to 5,10-methenyltetrahydrofolate and then the hydrolysis of 5,10-methenyltetrahydrofolate to 10-formyltetrahydrofolate.
  Evidence for the pathway: by sequence model
Member: Serine hydroxymethyltransferase, gene glyA (OEOE_0778), UniProt Q04FR7, EC 2.1.2.1
  (6R)-5,10-methylene-5,6,7,8-tetrahydrofolate + glycine + H2O = (6S)-5,6,7,8-tetrahydrofolate + L-serine [RHEA:15481]
  Cofactors: pyridoxal 5'-phosphate
  Location: Cytoplasm
  Function: Catalyzes the reversible interconversion of serine and glycine with tetrahydrofolate (THF) serving as the one-carbon carrier. This reaction serves as the major source of one-carbon groups required for the biosynthesis of purines, thymidylate, methionine, and other important biomolecules. Also exhibits THF-independent aldolase activity toward beta-hydroxyamino acids, producing glycine and aldehydes, via a retro-aldol mechanism.
  Evidence for the pathway: by sequence model
